(1R,2S)-ephedrine 1-dehydrogenase
Rhea reaction RHEA:62400

Enzyme classification: EC 1.1.1.423, (1R,2S)-ephedrine 1-dehydrogenase
Equation: (1R,2S)-ephedrine + NAD(+) = (S)-2-methylamino-1-phenylpropan-1-one + NADH + H(+)
Participants:
- (1R,2S)-ephedrine [(−)-ephedrinium]: CHEBI:57295; formula C10H16NO, charge 1; SMILES C[NH2+][C@@H](C)[C@H](O)c1ccccc1
- NAD(+) [NAD(1−)]: CHEBI:57540; formula C21H26N7O14P2, charge -1; SMILES NC(=O)c1ccc[n+]([C@@H]2O[C@H](COP(=O)([O-])OP(=O)([O-])OC[C@H]3O[C@@H](n4cnc5c(N)ncnc54)[C@H](O)[C@@H]3O)[C@@H](O)[C@H]2O)c1
- (S)-2-methylamino-1-phenylpropan-1-one [(S)-methcathinone(1+)]: CHEBI:145731; formula C10H14NO, charge 1; SMILES C[NH2+][C@@H](C)C(=O)c1ccccc1
- NADH [NADH(2−)]: CHEBI:57945; formula C21H27N7O14P2, charge -2; SMILES NC(=O)C1=CN([C@@H]2O[C@H](COP(=O)([O-])OP(=O)([O-])OC[C@H]3O[C@@H](n4cnc5c(N)ncnc54)[C@H](O)[C@@H]3O)[C@@H](O)[C@H]2O)C=CC1
- H(+) [hydron]: CHEBI:15378; formula H, charge 1; SMILES [H+]
Reaction SMILES (left to right): C[NH2+][C@@H](C)[C@H](O)C1=CC=CC=C1.NC(=O)C1=CC=C[N+]([C@@H]2O[C@H](COP(=O)([O-])OP(=O)([O-])OC[C@H]3O[C@@H](N4C=NC5=C4N=CN=C5N)[C@H](O)[C@@H]3O)[C@@H](O)[C@H]2O)=C1>>C[NH2+][C@@H](C)C(=O)C1=CC=CC=C1.NC(=O)C1=CN([C@@H]2O[C@H](COP(=O)([O-])OP(=O)([O-])OC[C@H]3O[C@@H](N4C=NC5=C4N=CN=C5N)[C@H](O)[C@@H]3O)[C@@H](O)[C@H]2O)C=CC1.[H+]
Status: approved, chemically balanced.
Cross-references: MetaCyc RXN-21134; KEGG R12560
Comment: Published in: Shanati, T., Lockie, C., Beloti, L., Grogan, G. and Ansorge-Schumacher, M.B. Two enantiocomplementary ephedrine dehydrogenases from Arthrobacter sp. TS-15 with broad substrate specificity. ACS Catal. 9 (2019) 6202–6211. DOI:10.1021/acscatal.9b00621 Shanati, T., Ansorge-Schumacher, M. Enzymes and methods for the stereoselective reduction of carbonyl compounds, oxidation and stereoselective reductive amination - for the enantioselective preparation of alcohol amine compounds. (2019) Patent WO2019002459.

Enzymes curated in Swiss-Prot (1 proteins, 1 organisms):
- Arthrobacter sp. (strain TS-15): EU811_20430, Ephedrine dehydrogenase (P0DY80; experimental; PMID:31900306)
